N-ethylmercapto-3-4-dihydroxy-2-hydroxymethylpyrrolidine
Electrophorus, Comparative Toxicogenomics Database, MeSH C422416

N-ethylmercapto-3-4-dihydroxy-2-hydroxymethylpyrrolidine results in decreased activity of protein:
- ACHE (PMID 31163137)

Interactions in context:
- Obidoxime Chloride inhibits the reaction [N-ethylmercapto-3-4-dihydroxy-2-hydroxymethylpyrrolidine results in decreased activity of ACHE protein] (PMID 31163137)
- Oximes analog inhibits the reaction [N-ethylmercapto-3-4-dihydroxy-2-hydroxymethylpyrrolidine results in decreased activity of ACHE protein] (PMID 31163137)
- pralidoxime inhibits the reaction [N-ethylmercapto-3-4-dihydroxy-2-hydroxymethylpyrrolidine results in decreased activity of ACHE protein] (PMID 31163137)
- Trimedoxime inhibits the reaction [N-ethylmercapto-3-4-dihydroxy-2-hydroxymethylpyrrolidine results in decreased activity of ACHE protein] (PMID 31163137)
